SSA4 (SGD:S000000905)
Organism: Saccharomyces cerevisiae S288C
Type: Gene Ontology causal activity model

Annotated activities:
- SSA4 has ATP-dependent protein folding chaperone [PMID 32299842]
- SSA4 acts in protein folding [PMID 9789005]
- SSA4 acts in SRP-dependent cotranslational protein targeting to membrane, translocation [PMID 8754838]
Other statements:
- SSA4 (located in cytoplasm) [PMID 11279056]
- SSA4 (located in nucleus) [PMID 11279056]